MNXR182080: quinone reductase

Reaction: ubiquinone-1 (MNXM113802) + H(+) (MNXM1) + NADPH (MNXM738702) = NADP(+) (MNXM5) + ubiquinol-1 (MNXM97022)
Mass and charge balanced.
Compounds:
- ubiquinone-1 (MNXM113802; chebi:46234), C14H18O4, charge 0, SMILES COC1=C(OC)C(=O)C(CC=C(C)C)=C(C)C1=O
- H(+) (MNXM1; mnx:PROTON), H, charge 1, SMILES [H+]
- NADPH (MNXM738702; chebi:57783), C21H26N7O17P3, charge -4, SMILES NC(=O)C1=CN([C@@H]2O[C@H](COP(=O)([O-])OP(=O)([O-])OC[C@H]3O[C@@H](N4C=NC5=C4N=CN=C5N)[C@H](OP(=O)([O-])[O-])[C@@H]3O)[C@@H](O)[C@H]2O)C=CC1
- NADP(+) (MNXM5; chebi:58349), C21H25N7O17P3, charge -3, SMILES NC(=O)C1=CC=C[N+]([C@@H]2O[C@H](COP(=O)([O-])OP(=O)([O-])OC[C@H]3O[C@@H](N4C=NC5=C4N=CN=C5N)[C@H](OP(=O)([O-])[O-])[C@@H]3O)[C@@H](O)[C@H]2O)=C1
- ubiquinol-1 (MNXM97022; chebi:177490), C14H20O4, charge 0, SMILES COC1=C(O)C(C)=C(CC=C(C)C)C(O)=C1OC
EC numbers: 1.6.5.2 (NAD(P)H dehydrogenase (quinone))

The same reaction in each source database:
- ModelSEED rxn36842 (quinone reductase; DT-diaphorase; NAD(P)H dehydrogenase; NAD(P)H dehydrogenase (quinone); NAD(P)H menadione reductase; NAD(P)H-quinone dehydrogenase; NAD(P)H-quinone oxidoreductase; NAD(P)H2 dehydrogenase (quinone); NAD(P)H: (quinone-acceptor)oxidoreductase; NAD(P)H: menadione oxidoreductase; NAD(P)H:(quinone-acceptor) oxidoreductase; NAD(P)H:quinone oxidoreductase; NADH-menadione reductase; NQO1; NQOR-RXN.c.metaexp.CPD0-1118_CPD0-2061_NADP_NADPH; QR1; dehydrogenase, reduced nicotinamide adenine dinucleotide (phosphate, quinone); diaphorase; flavoprotein NAD(P)H-quinone reductase; menadione oxidoreductase; menadione reductase; naphthoquinone reductase; p-benzoquinone reductase; phylloquinone reductase; reduced NAD(P)H dehydrogenase; reduced nicotinamide-adenine dinucleotide (phosphate) dehydrogenase; viologen accepting pyridine nucleotide oxidoreductase; vitamin K reductase; vitamin-K reductase): NADPH + H+ + ubiquinone-1 = NADP + ubiquinol(1)
- ModelSEED rxn36924 (quinone reductase; DT-diaphorase; NAD(P)H dehydrogenase; NAD(P)H dehydrogenase (quinone); NAD(P)H menadione reductase; NAD(P)H-quinone dehydrogenase; NAD(P)H-quinone oxidoreductase; NAD(P)H2 dehydrogenase (quinone); NAD(P)H: (quinone-acceptor)oxidoreductase; NAD(P)H: menadione oxidoreductase; NAD(P)H:(quinone-acceptor) oxidoreductase; NAD(P)H:quinone oxidoreductase; NADH-menadione reductase; NQO1; NQOR-RXN.d.metaexp.CPD0-1118_CPD0-2061_NADP_NADPH; QR1; dehydrogenase, reduced nicotinamide adenine dinucleotide (phosphate, quinone); diaphorase; flavoprotein NAD(P)H-quinone reductase; menadione oxidoreductase; menadione reductase; naphthoquinone reductase; p-benzoquinone reductase; phylloquinone reductase; reduced NAD(P)H dehydrogenase; reduced nicotinamide-adenine dinucleotide (phosphate) dehydrogenase; viologen accepting pyridine nucleotide oxidoreductase; vitamin K reductase; vitamin-K reductase): NADPH + H+ + ubiquinone-1 = NADP + ubiquinol(1)
